SBML model, repository egonw/lipidmaps-wp-curation: WP4189
Converted automatically from a diagram. The converter did not recognize some arrows, so a reaction below may stand for an inhibition or another kind of link.

Publication: PMID 28910500

An analysis of the mevalonate branch of the cholesterol biosynthesis pathway, and a set of inhibitors directed against targets in this pathway. Inhibitors which have been found for Homo Sapiens are coloured red, those found for Rattus norvegicus orange.
View more details on where these reactions in the cell take place at [https://www.wikipathways.org/index.php/Pathway:WP4190]. View the broader scope of cholesterol metabolism at [https://www.wikipathways.org/index.php/Pathway:WP430].
[LINE:id591e2a10] Invalid interaction type. [Complex:e50d1] Empty element is invalid


Species
- NE58062: symbol species_0; initial 0
- mevalonate-PP: symbol species_1; initial 0
- atorvastatin: symbol species_2; initial 0
- mevalonate-P: symbol species_3; initial 0
- BPH-676: symbol species_4; initial 0
- BPH-629: symbol species_5; initial 0
- MVK: symbol species_6; initial 0
- ab2ea: symbol species_7; initial 0
- lovastatin: symbol species_8; initial 0
- sq-109: symbol species_9; initial 0
- 2-fluoromevalonate 5-diphosphate: symbol species_10; initial 0. Only found for Rattus norvegicus.
- CHEMBL39102: symbol species_11; initial 0
- BPH-676: symbol species_12; initial 0
- Risedronate: symbol species_13; initial 0; HMDB HMDB0015022
- diphosphoglycolyl proline: symbol species_14; initial 0
- P'-geranyl 2-fluoromevalonate 5-diphosphate: symbol species_15; initial 0
- mevaldyl-CoA: symbol species_16; initial 0
- NE58018: symbol species_17; initial 0; PubChem 405372
- IDI2: symbol species_18; initial 0
- PMVK: symbol species_19; initial 0
- acetoacetyl-CoA: symbol species_20; initial 0
- IDI1: symbol species_21; initial 0
- BPH-830: symbol species_22; initial 0
- CHEMBL39312: symbol species_23; initial 0
- BPH-629: symbol species_24; initial 0
- d676b: symbol species_25; initial 0
- 3-hydroxy-3-methyl-6-phosphohexanoic acid: symbol species_26; initial 0. Only found for Rattus norvegicus.
- d328e: symbol species_27; initial 0
- simvastatin: symbol species_28; initial 0
- BPH-675: symbol species_29; initial 0
- cholesterol synthesis: symbol species_30; initial 0
- 3-hydroxy-3-methylglutaryl-CoA: symbol species_31; initial 0
- FDPS: symbol species_32; initial 0
- HMGCS1: symbol species_33; initial 0
- Acetyl-CoA: symbol species_34; initial 0; CHEBI:15351
- GGPS1: symbol species_35; initial 0
- (+)-Zaragozic acid: symbol species_36; initial 0; CHEBI:83934
- BPH-628: symbol species_37; initial 0
- f8008: symbol species_38; initial 0
- HMGCR: symbol species_39; initial 0; UniProt P04035 HMGCR
- CHEMBL1160328: symbol species_40; initial 0
- cerivastatin: symbol species_41; initial 0
- 6-fluoromevalonate 5-diphosphate: symbol species_42; initial 0
- squalene: symbol species_43; initial 0
- rosuvastatin: symbol species_44; initial 0
- a64a5: symbol species_45; initial 0
- fce65: symbol species_46; initial 0
- a5f2b: symbol species_47; initial 0
- BPH-628: symbol species_48; initial 0
- FDFT1: symbol species_49; initial 0
- CHEMBL1207858: symbol species_50; initial 0
- [1-(Hydroxycarbamoyl)-4-
(3-phenoxyphenyl)butyl]phosphonate: symbol species_51; initial 0; PubChem 44185382
- protein prenylation: symbol species_52; initial 0
- farnesyl thiodiphosphate: symbol species_53; initial 0
- BPH-675: symbol species_54; initial 0
- f7d0b: symbol species_55; initial 0
- L-659699: symbol species_56; initial 0; PubChem 6440895. Only found for Rattus norvegicus. L-659699 is a.k.a. (E,E)-11-[3-(hydroxymethyl)-4-oxo-2-oxytanyl]-3,5,7-trimethyl-2,4-undecadienenoic acid
- mevalonate: symbol species_57; initial 0
- CHEMBL24362: symbol species_58; initial 0
- CHEMBL1208103: symbol species_59; initial 0
- BPH-608: symbol species_60; initial 0
- geranylgeranyl-PP: symbol species_61; initial 0
- Fluvastatin: symbol species_62; initial 0
- Cinnamic acid: symbol species_63; initial 0; HMDB HMDB0000567. Only found for Rattus norvegicus.
- NE97220: symbol species_64; initial 0
- Compound 13 : symbol species_65; initial 0; PubChem 44185378. PMID: 19456099
- dimethylallyl-PP: symbol species_66; initial 0
- geranyl-PP: symbol species_67; initial 0
- P'-geranyl 3,5,9-trihydroxy-3-
methylnonanate 9-diphosphate: symbol species_68; initial 0; PubChem 11650985. Only found for Rattus norvegicus.
- famesyl-PP: symbol species_69; initial 0
- CHEMBL1160330: symbol species_70; initial 0
- isoferulic acid: symbol species_71; initial 0. Only found for Rattus norvegicus.
- presqualene-PP: symbol species_72; initial 0
- p-coumaric acid: symbol species_73; initial 0. Only found for Rattus norvegicus.
- zoledronic acid: symbol species_74; initial 0
- isopenthyl-PP: symbol species_75; initial 0
- MVD: symbol species_76; initial 0; UniProt P53602 MVD
- (1-Methyl-1-{[3-(3-phenoxyphenyl)propyl]
carbamoyl}ethyl)phosphonate: symbol species_77; initial 0; PubChem 44185378
- BPH-608: symbol species_78; initial 0
- defdb: symbol species_79; initial 0

Reactions
1. idea42c156: defdb => FDFT1
2. id2e708e7: d676b => HMGCR
3. id8c3d1f0b: farnesyl thiodiphosphate => MVK
4. id8f3f314e (biochemical reaction): mevalonate => mevalonate-P
   catalyst: MVK
5. id57dc898: f7d0b => GGPS1
6. id751bfde7 (biochemical reaction): 3-hydroxy-3-methylglutaryl-CoA => mevaldyl-CoA
   catalyst: HMGCR
7. id28e0714e (biochemical reaction): dimethylallyl-PP => geranyl-PP
   catalysts: GGPS1, FDPS
8. idf4d8e4c1 (biochemical reaction): Acetyl-CoA => 3-hydroxy-3-methylglutaryl-CoA
   catalyst: HMGCS1
9. idf0db6c0a (biochemical reaction): mevalonate-PP => isopenthyl-PP
   catalyst: MVD
10. id5b657570 (biochemical reaction): presqualene-PP => squalene
   catalyst: FDFT1
11. id84fcabc8 (biochemical reaction): isopenthyl-PP => geranyl-PP
   catalysts: GGPS1, FDPS
12. id9678638b (biochemical reaction): mevalonate-P => mevalonate-PP
   catalyst: PMVK
13. id20d894e2 (biochemical reaction): geranylgeranyl-PP => protein prenylation
14. idb30ee13d (biochemical reaction): squalene => cholesterol synthesis
15. idf9c676ff (biochemical reaction): acetoacetyl-CoA => 3-hydroxy-3-methylglutaryl-CoA
16. id1a382e3 (biochemical reaction): isopenthyl-PP => dimethylallyl-PP
   catalyst: f8008
17. id12c257ee: a5f2b => PMVK
18. id6deb5b55: ab2ea => MVD
19. id591e2a10: GGPS1 <=> GGPS1
20. id5e812089: L-659699 => HMGCS1
   PMID 2890166
21. id9742059c: fce65 => FDPS
22. id9bf97ba3 (biochemical reaction): famesyl-PP => presqualene-PP
   catalyst: FDFT1
23. idcc5fc71f (biochemical reaction): geranyl-PP + isopenthyl-PP => famesyl-PP
   catalysts: FDPS, GGPS1
24. id63ad2963 (biochemical reaction): famesyl-PP + isopenthyl-PP => geranylgeranyl-PP
   catalyst: GGPS1
25. id600d1fed: d328e => MVD
26. id940b5319: a64a5 => GGPS1
27. idc4eed353 (biochemical reaction): mevaldyl-CoA => mevalonate
   catalyst: HMGCR